WDR74 (WD repeat domain 74)
Signalling relations curated in SPIKE. Organism: Homo sapiens.

Interacts with: RGS2 (Y2H) [PMID 16169070, 17145710]